Branched-chain fatty acid metabolism in Mycobacterium tuberculosis (strain ATCC 25618 / H37Rv)

Class: Lipid metabolism

Member: Methyl-branched lipid omega-hydroxylase, gene cyp124 (Rv2266), UniProt P9WPP3, EC 1.14.15.14, 1.14.15.28
  a methyl-branched lipid + O2 + 2 reduced ferredoxin [iron-sulfur] cluster + 2 H(+) = an omega-hydroxy-methyl-branched lipid + H2O + 2 oxidized ferredoxin [iron-sulfur] cluster. PMID:19933331
  cholest-4-en-3-one + 6 reduced [2Fe-2S]-[ferredoxin] + 3 O2 + 5 H(+) = (25R)-3-oxocholest-4-en-26-oate + 6 oxidized [2Fe-2S]-[ferredoxin] + 4 H2O [RHEA:49996] PMID:20843794
  15-methylhexadecanoate + NADPH + O2 + H(+) => omega-hydroxy-15-methyl-hexadecanoate + NADP(+) + H2O [RHEA:43956] PMID:19933331
  3,7,11,15-tetramethylhexadecanoate + NADPH + O2 + H(+) => omega-hydroxy-3,7,11,15-tetramethyl-hexadecanoate + NADP(+) + H2O [RHEA:43952] PMID:19933331
  (2E,6E)-farnesyl diphosphate + NADPH + O2 + H(+) => (2E,6E)-omega-hydroxy-farnesyl diphosphate + NADP(+) + H2O [RHEA:43988] PMID:19933331
  (2E,6E)-farnesol + NADPH + O2 + H(+) => (2E,6E)-omega-hydroxy-farnesol + NADP(+) + H2O [RHEA:43984] PMID:19933331
  (2E,6E,10E)-geranylgeraniol + NADPH + O2 + H(+) => 16-hydroxy-(2E,6E,10E)-geranylgeraniol + NADP(+) + H2O [RHEA:43992] PMID:19933331
  (2E,6E,10E)-geranylgeraniol + 2 NADPH + 2 O2 + H(+) => (2E,6E,10E)-geranylgeranate + 2 NADP(+) + 3 H2O [RHEA:46108] PMID:19933331
  cholest-4-en-3-one + 2 reduced [2Fe-2S]-[ferredoxin] + O2 + 2 H(+) => (25R)-3-oxocholest-4-en-26-ol + 2 oxidized [2Fe-2S]-[ferredoxin] + H2O [RHEA:43912] PMID:20843794
  cholesterol + NADPH + O2 + H(+) => 26-hydroxycholesterol + NADP(+) + H2O [RHEA:43836] PMID:20843794
  26-hydroxycholesterol + 2 reduced [2Fe-2S]-[ferredoxin] + O2 + 2 H(+) => (3beta)-hydroxy-cholest-5-en-26-al + 2 oxidized [2Fe-2S]-[ferredoxin] + 2 H2O [RHEA:43840] PMID:20843794
  (3beta)-hydroxy-cholest-5-en-26-al + NADPH + O2 => (3beta)-hydroxy-cholest-5-en-26-oate + NADP(+) + H2O [RHEA:43844] PMID:20843794
  (25R)-3-oxocholest-4-en-26-ol + 2 reduced [2Fe-2S]-[ferredoxin] + O2 + 2 H(+) => (25R)-3-oxocholest-4-en-26-al + 2 oxidized [2Fe-2S]-[ferredoxin] + 2 H2O [RHEA:43916] PMID:20843794
  (25R)-3-oxocholest-4-en-26-al + 2 reduced [2Fe-2S]-[ferredoxin] + O2 + H(+) => (25R)-3-oxocholest-4-en-26-oate + 2 oxidized [2Fe-2S]-[ferredoxin] + H2O [RHEA:43920] PMID:20843794
  (25S)-3-oxocholest-4-en-26-ol + 2 reduced [2Fe-2S]-[ferredoxin] + O2 + 2 H(+) => (25S)-3-oxocholest-4-en-26-al + 2 oxidized [2Fe-2S]-[ferredoxin] + 2 H2O [RHEA:51568] PMID:20843794
  (25S)-3-oxocholest-4-en-26-al + 2 reduced [2Fe-2S]-[ferredoxin] + O2 + H(+) => (25S)-3-oxocholest-4-en-26-oate + 2 oxidized [2Fe-2S]-[ferredoxin] + H2O [RHEA:51572] PMID:20843794
  Cofactors: heme
  Evidence for the pathway: curator inference (PMID:19933331)
